Prelp (MGI:MGI:2151110)
GO-CAM causal activity model. Organism: Mus musculus.

Annotated activities:
- Prelp acts causally upstream of or within cellular senescence [direct assay: PMID 15572682]